# trichostatin A
Type: synthetic organic

Targets:
1. histone deacetylase 1 [HDAC1] (inhibitor, inhibition; pKi 9.7; human; PMID 20139990)
2. histone deacetylase 2 [HDAC2] (inhibitor, inhibition; pKi 9.2; human; PMID 20139990)
3. histone deacetylase 3 [HDAC3] (inhibitor, inhibition; pKi 9.3; human; PMID 20139990)
4. histone deacetylase 4 [HDAC4] (inhibitor, inhibition; pKi 5.8; human; PMID 20139990)
5. histone deacetylase 5 [HDAC5] (inhibitor, inhibition; pKi 6.6; human; PMID 20139990)
6. histone deacetylase 6 [HDAC6] (inhibitor, inhibition; pKi 9.0; human; PMID 20139990)
7. histone deacetylase 7 [HDAC7] (inhibitor, inhibition; pKi 6.7; human; PMID 20139990)
8. histone deacetylase 8 [HDAC8] (inhibitor, inhibition; pKi 8.4; human; PMID 20139990)
9. histone deacetylase 9 [HDAC9] (inhibitor, inhibition; pKi 6.1; human; PMID 20139990)